MNXR151120: dipeptidyl-peptidase III

Reaction: a dipeptidyl-peptidase III substrate + H2O = 2 H(+) + C-terminal proteinogenic amino-acid residue + a dipeptide
Mass and charge balanced.
Compounds:
- a dipeptidyl-peptidase III substrate (MNXM1089731; metacycM:Dipeptidyl-Peptidase-III-Substrates), C6H8N3O4*4, charge 1, SMILES [*]OC(=O)[C@H]([*])NC(=O)[C@H]([*])NC(=O)[C@H]([*])[NH3+]
- H2O (WATER; mnx:WATER), H2O, charge 0, SMILES [H]O[H]
- H(+) (MNXM1; mnx:PROTON), H, charge 1, SMILES [H+]
- C-terminal proteinogenic amino-acid residue (MNXM729060; chebi:90782), C2H2NO2*2, charge -1, SMILES [*]N[C@@H]([*])C(=O)[O-]
- a dipeptide (MNXM729062; metacycM:DIPEPTIDES), C4H6N2O3*2, charge 0, SMILES [*]C([NH3+])C(=O)NC([*])C(=O)[O-]
EC numbers: 3.4.14.4 (dipeptidyl-peptidase III)

The same reaction in each source database:
- MetaCyc 3.4.14.4-RXN: a dipeptidyl-peptidase III substrate + H2O => a peptide + a dipeptide + 2 H+
